Pathway figure: PD-L1 regulation by IFNG
Paper: Prognostic and Predictive Biomarkers in the Era of Immunotherapy for Lung Cancer. Lucile Pabst, et al. Int J Mol Sci. 2023 Apr;24(8). PMC10145126, F2
Candidate Homo sapiens genes, from OCR of the figure and alias matching: JAK1, JAK2, STAT1, IRF1

Caption: Pathway of PD-L1 regulation by IFNγ. PD-L1 expression by tumor cells correlates with IFNγ production by T cells. Binding of interferon to its receptor induces phosphorylation of JAK1 and 2 and then STAT1. STAT1 dimers induce IRF1 which leads to transcription of the PD-L1 promoter. This pathway regulates the production of PD-L1 and its expression on the surface of tumor cells.
